Candidate Homo sapiens genes, from OCR of the figure and alias matching: CDH1, CDT1, CWH43, SEC63, SEC61G, SEC62

Caption: Schematic model illustrating cellobiose-elicited action of ER stress and lignocellulase synthesis. Cellobiose, the major cellulolytic product by endo-glucanases (EG) and exo-glucanases (CBH), is transported by the cellodextrin transporters/transceptors CDT-1 and CDT-2. Cellobionic acid, derived from catalytic reactions of CDH and LPMO, is transported into the cell by CBT-1. Signals, derived from cellobiose, a modified version of cellobiose, and/or cellobiose interaction with CDT-1 and/or CDT-2 () or other intracellular proteins results in the activation of downstream events, including transcriptional activation and gene expression, modulation of intracellular metabolism, and translation and secretion of lignocellulases. In particular, cellobiose signaling induces the activation of the Ire-1/HAC-1-mediated UPR pathway (), particularly proteins involved in translocation, folding, and protein glycosylation. Upright arrows indicate increases in protein abundance in response to cellobiose.
Paper: Quantitative Proteome Profiling Reveals Cellobiose-Dependent Protein Processing and Export Pathways for the Lignocellulolytic Response in Neurospora crassa. Dan Liu, et al. Appl Environ Microbiol. 2020 Aug;86(15):e00653-20. PMC7376555, F4
Pathway figure: Schematic model illustrating cellobiose-elicited action of ER stress and lignocellulase synthesis
